Ortholog: ligand of Numb protein X 3/4
KEGG ortholog K15682
Symbol: PDZRN3_4, LNX3_4
EC: 2.3.2.27

Functional classification
  KEGG Orthology (KO) > Brite Hierarchies > Protein families: genetic information processing > Ubiquitin system
  Enzymes > 2. Transferases > 2.3  Acyltransferases > 2.3.2  Aminoacyltransferases > 2.3.2.27  RING-type E3 ubiquitin transferase
  Ubiquitin system > Ubiquitin ligases (E3) > Single Ring-finger type E3 > Ligand of Numb proteins

Genes in model organisms
  Homo sapiens (human): PDZRN3, PDZRN4
  Mus musculus (house mouse): Pdzrn4, Pdzrn3
  Drosophila melanogaster (fruit fly): Slip1
  Caenorhabditis elegans (nematode): C50F7.6
  Rattus norvegicus (rat): Pdzrn3, Pdzrn4
  Danio rerio (zebrafish): pdzrn3b, pdzrn3a, 100537263, pdzrn4

References
  Lu Z et al. Regulation of synaptic growth and maturation by a synapse-associated E3 ubiquitin ligase at the neuromuscular junction. J Cell Biol 177:1077-89 (2007) doi:10.1083/jcb.200610060
  Katoh M and Katoh M. Identification and characterization of PDZRN3 and PDZRN4 genes in silico. Int J Mol Med 13:607-13 (2004) doi:10.3892/ijmm.13.4.607
